Organism: Homo sapiens
Source: CellTypist, cell subtype

Members (9):
CSTA, FTH1, FTL, LYZ, MT-RNR2, PTPRC, S100A6, S100A8, SRGN

Category: Myelocytes